A drug

## Properties
Formula: (C25H23F3N4O4)2. C6H10O4
Exact mass: 1146.3922
Mol weight: 1147.08

## Efficacy
Antineoplastic, Tyrosine kinase inhibitor

## Targets
RET

## Pathways of the targets
Pathways in cancer (hsa05200)

## Interactions
DDI search

## Class
Antineoplastic
DG01918  Tyrosine kinase inhibitor

The drug described above: Zeteletinib adipate (USAN)
KEGG drug D12331

## Classification
Drug groups > Antineoplastic > DG01918  Tyrosine kinase inhibitor > DG03221  Zeteletinib
Target-based classification of drugs > Protein kinases > Receptor tyrosine kinases (RTK) > RET family > RET

## Comment
Treatment of cancer
Chemical structure group: DG03221

## Cross-references
CAS: 2375837-06-0
PubChem: 497620744
